ModelSEED biochemistry: compounds

N-Ac-L-methionyl-L-seryl-Protein (cpd36086): formula C10H17N2O4RS, charge 0; SMILES *C(=O)[C@H](CO)NC(=O)[C@H](CCSC)NC(C)=O; synonyms Ac-Met-Ser residue; N-acetylmethionylseryl residue; N-terminal N(alpha)-acetyl-L-methionyl-L-serine residue; a [protein]-N-terminal-Nalpha-acetyl-L-methionyl-L-serine; an N-terminal Nalpha-acetyl-L-methionyl-L-seryl-[protein]; MetaCyc N-Ac-L-methionyl-L-seryl-Protein; ChEBI 133400
Tripeptidyl-Peptidase-II-Substrates (cpd36087): formula C8H10N4O5R5, charge 1; SMILES *OC(=O)[C@H](*)NC(=O)[C@H](*)NC(=O)[C@H](*)NC(=O)[C@H](*)[NH3+]; synonyms a tripeptidyl-peptidase II substrate; MetaCyc Tripeptidyl-Peptidase-II-Substrates; reaction: H2O + Tripeptidyl-Peptidase-II-Substrates <=> H+ + TRIPEPTIDES + Peptides-holder (rxn42490)
Alpha-Allophycocyanins-PCB84 (cpd36089): formula C36H42N5O7R2S, charge -1; SMILES *[NH2+][C@@H](CSC(C)C1C(Cc2[nH]c(/C=c3\[nH]c(=CC4=NC(=O)C(CC)=C4C)c(C)c3CCC(=O)[O-])c(CCC(=O)[O-])c2C)=NC(=O)[C@@H]1C)C(*)=O; synonyms an [allophycocyanin alpha-subunit]-Cys84-PCB; an [allophycocyanin alpha-subunit]-Cys84-phycocyanobilin; MetaCyc Alpha-Allophycocyanins-PCB84; reaction: Alpha-Allophycocyanins-PCB84 <=> L-Cysteine-Desulfurases + (2R,3E)-phycocyanobilin (rxn44732)
Type-BLeb-antigen (cpd36091): formula C32H54NO24R, charge 0; SMILES *O[C@@H]1O[C@H](CO)[C@@H](O[C@@H]2O[C@@H](C)[C@@H](O)[C@@H](O)[C@@H]2O)[C@H](O[C@@H]2O[C@H](CO)[C@H](O)[C@H](O[C@H]3O[C@H](CO)[C@H](O)[C@H](O)[C@H]3O)[C@H]2O[C@@H]2O[C@@H](C)[C@@H](O)[C@@H](O)[C@@H]2O)[C@H]1NC(C)=O; synonyms a B (Lewis b) histo-blood group epitope; a BLeb histo-blood group antigen; an alpha-D-galactosaminyl-(1,4)[alpha-L-fucosyl-(1,2)]-beta-D-galactosyl-(1,3)-[alpha-L-fucosyl-(1,4)]-N-acetyl-beta-D-glucosamine-(1->protein]; MetaCyc Type-BLeb-antigen; reaction: GDP-beta-L-fucose + Type-1-B-antigen <=> GDP + H+ + Type-BLeb-antigen (rxn47981)
Deoxypseudomonic-Acid-B-ACP (cpd36093): formula C40H68N3O16PR2S, charge 0; SMILES *[NH2+][C@@H](COP(=O)([O-])OCC(C)(C)[C@@H](O)C(=O)NCCC(=O)NCCSC(=O)CCCCCCCCOC(=O)/C=C(\C)C[C@@H]1OC[C@](O)(C/C=C/[C@@H](C)[C@H](C)O)[C@@H](O)[C@H]1O)C(*)=O; synonyms deoxypseudomonic acid B-[mAcpE]; MetaCyc Deoxypseudomonic-Acid-B-ACP; reaction: O2 + 2 H+ + 2 Reduced-ferredoxins + Deoxypseudomonic-Acid-B-ACP <=> 2 H2O + 2 Oxidized-ferredoxins + Deoxy-MupU-Product (rxn46813)
L-arginyl-L-aspartyl-Peptides (cpd36094): formula C10H19N5O4R, charge 1; SMILES *C(=O)[C@H](CC(=O)[O-])NC(=O)[C@@H]([NH3+])CCC[NH+]=C(N)N; synonyms an N-terminal L-arginiyl-L-aspartyl-[protein]; MetaCyc L-arginyl-L-aspartyl-Peptides; reaction: Charged-ARG-tRNAs + Proteins-With-N-Terminal-Asp <=> ARG-tRNAs + L-arginyl-L-aspartyl-Peptides (rxn46797)
3-Hydroxypropanoyl-ACP (cpd36098): formula C17H30N3O10PR2S, charge 0; SMILES *[NH2+][C@@H](COP(=O)([O-])OCC(C)(C)[C@@H](O)C(=O)NCCC(=O)NCCSC(=O)CCO)C(*)=O; synonyms 3-hydroxypropanoyl-[acp]; a 3-hydroxypropanoyl-[acp]; MetaCyc 3-Hydroxypropanoyl-ACP; reaction: 6 NADPH + 6 H+ + 3 Malonyl-acyl-carrierprotein- + 3-Hydroxypropanoyl-ACP <=> 3 H2O + 6 NADP + 3 CO2 + 3 ACP + 9-Hydroxynonanoyl-ACP (rxn44304)
Antigen-BLey (cpd36100): formula C32H54NO24R, charge 0; SMILES *O[C@@H]1O[C@H](CO)[C@@H](O[C@H]2O[C@H](CO)[C@H](O)[C@H](O[C@H]3O[C@H](CO)[C@H](O)[C@H](O)[C@H]3O)[C@H]2O[C@@H]2O[C@@H](C)[C@@H](O)[C@@H](O)[C@@H]2O)[C@H](O[C@@H]2O[C@@H](C)[C@@H](O)[C@@H](O)[C@@H]2O)[C@H]1NC(C)=O; synonyms a B (Lewis y) histo-blood group epitope; a BLey histo-blood group antigen; MetaCyc Antigen-BLey; reaction: GDP-beta-L-fucose + Type-2-B-antigen <=> GDP + H+ + Antigen-BLey (rxn47094)
Cypemycin-N-terminal-L-alanine (cpd36101): formula C3H7NOR, charge 1; SMILES *C(=O)[C@H](C)[NH3+]; synonyms (2S)-2-ammoniopropanoyl; (2S)-2-azaniumylpropanoyl; L-alanyl(1+); L-alanyl(1+) group; N-terminal L-alanine residue; an N-terminal L-alanine-[cypemycin]; MetaCyc Cypemycin-N-terminal-L-alanine; ChEBI 64718; reaction: 2 S-Adenosyl-L-methionine + Cypemycin-N-terminal-L-alanine <=> 2 S-Adenosyl-homocysteine + 2 H+ + Cypemycin-N-terminal-dimethylalanine (rxn45016)
Procollagen-no-C-terminus (cpd36105): synonyms a procollagen without the C-terminal domain; MetaCyc Procollagen-no-C-terminus; reaction: H2O + Procollagens <=> C-terminal-propeptides-of-procollagen + Procollagen-no-C-terminus (rxn46581)
Acetylated-S5-N-terminal-L-alanine (cpd36108): formula C5H8NO2R, charge 0; SMILES *C(=O)[C@H](C)NC(C)=O; synonyms N-terminal N(alpha)-acetyl-L-alanine residue; an N-terminal N-acetyl-L-alanyl-[S5 protein of 30S ribosome]; MetaCyc Acetylated-S5-N-terminal-L-alanine; ChEBI 83683
Type-ALeb-antigen (cpd36110): formula C34H57N2O24R, charge 0; SMILES *O[C@@H]1O[C@H](CO)[C@@H](O[C@@H]2O[C@@H](C)[C@@H](O)[C@@H](O)[C@@H]2O)[C@H](O[C@@H]2O[C@H](CO)[C@H](O)[C@H](O[C@H]3O[C@H](CO)[C@H](O)[C@H](O)[C@H]3NC(C)=O)[C@H]2O[C@@H]2O[C@@H](C)[C@@H](O)[C@@H](O)[C@@H]2O)[C@H]1NC(C)=O; synonyms an A (Lewis b) histo-blood group epitope; an ALeb epitope; an N-acetyl-alpha-D-galactosaminyl-(1,3)[alpha-L-fucosyl-(1,2)]-beta-D-galactosyl-(1,3)-[alpha-L-fucosyl-(1,4)]-N-acetyl-beta-D-glucosamine-(1->protein]; MetaCyc Type-ALeb-antigen; reaction: GDP-beta-L-fucose + Type-1-A-antigen <=> GDP + H+ + Type-ALeb-antigen (rxn46888)
L-methionyl-L-isoleucyl-Protein (cpd36111): formula C11H22N2O2RS, charge 1; SMILES *C(=O)[C@@H](NC(=O)[C@@H]([NH3+])CCSC)[C@@H](C)CC; synonyms Met-Ile(1+) residue; N-terminal L-methionyl-L-isoleucine residue; an N-terminal-L-methionyl-L-isoleucyl-[protein]; methionylisoleucyl(1+) residue; MetaCyc L-methionyl-L-isoleucyl-Protein; ChEBI 133380; reaction: Acetyl-CoA + L-methionyl-L-isoleucyl-Protein <=> CoA + H+ (rxn46085)
2S-Flavanones (cpd36114): formula C15H3O2R9, charge 0; SMILES *c1c(*)c(*)c([C@@H]2CC(=O)c3c(*)c(*)c(*)c(*)c3O2)c(*)c1*; synonyms (2S)-flavan-4-ones; (2S)-flavanones; a (2S)-flavan-4-one; MetaCyc 2S-Flavanones; ChEBI 140377; reaction: O2 + 2-Oxoglutarate + 2S-Flavanones <=> CO2 + Succinate + 2R-3R-Dihydroflavonols (rxn41298)
3-Methyl-Saturated-Fatty-Acids (cpd36115): formula C5H8O2R, charge -1; SMILES *CC(C)CC(=O)[O-]; synonyms a 3-methyl-branched 2,3,4-saturated fatty acid; MetaCyc 3-Methyl-Saturated-Fatty-Acids; reaction: ATP + CoA + 3-Methyl-Saturated-Fatty-Acids <=> PPi + AMP + 3-Methyl-Saturated-Fatty-Acyl-CoA (rxn41627)
L-methionyl-L-lysyl-Protein (cpd36120): formula C11H24N3O2RS, charge 2; SMILES *C(=O)[C@H](CCCC[NH3+])NC(=O)[C@@H]([NH3+])CCSC; synonyms L-methionyl-L-lysyl-[protein]; Met-Lys(2+) residue; N-terminal L-methionyl-L-lysine residue; a [protein] N-terminal L-methionyl-L-lysine; an N-terminal L-methionyl-L-lysyl-[protein]; methionyllysyl(2+) residue; MetaCyc L-methionyl-L-lysyl-Protein; ChEBI 133407; reaction: Acetyl-CoA + L-methionyl-L-lysyl-Protein <=> CoA + H+ (rxn41655)
CAAX-proteins (cpd36121): formula C11H14N5O6R5S, charge 0; SMILES *[NH2+][C@@H](*)C(=O)N[C@@H](CS)C(=O)N[C@@H](*)C(=O)N[C@@H](*)C(=O)N[C@@H](*)C(=O)[O-]; synonyms a protein that ends with a CaaX sequence; MetaCyc CAAX-proteins; reaction: Farnesyldiphosphate + CAAX-proteins <=> PPi (rxn43578)
LC-ACYL-SN-GLYCEROL-3P (cpd36122): formula C16H30O7PR, charge -2; SMILES *CCCCCCCCCCCCC(=O)OC[C@@H](O)COP(=O)([O-])[O-]; synonyms 1-(long-chain acyl)-sn-glycerol 3-phosphate; MetaCyc LC-ACYL-SN-GLYCEROL-3P; reaction: NADP + LC-ACYL-SN-GLYCEROL-3P <=> NADPH + H+ + CPD-415 (rxn42468)
alpha-C-phycoerythrins-PEB84 (cpd36124): formula C36H42N5O7R2S, charge -1; SMILES *[NH2+][C@@H](CSC(C)C1=C(C)C(=O)N[C@H]1CC1=NC(=Cc2[nH]c(C[C@H]3NC(=O)C(C=C)=C3C)c(C)c2CCC(=O)[O-])C(CCC(=O)[O-])=C1C)C(*)=O; synonyms a [C-phycoerythrin alpha-subunit]-Cys82-phycoerythrobilin; MetaCyc alpha-C-phycoerythrins-PEB84; reaction: alpha-C-phycoerythrins-PEB84 <=> L-Cysteine-Desulfurases + (2R,3E)-phycoerythrobilin (rxn42970)
2prime-hydroxyisoflavanones (cpd36130): formula C15H3O3R9, charge 0; SMILES *c1c(*)c(*)c([C@H]2C(=O)c3c(*)c(*)c(*)c(*)c3OC2*)c(O)c1*; MetaCyc 2prime-hydroxyisoflavanones; reaction: NADP + 4R-4-2prime-dihydroxyisoflavans <=> NADPH + H+ + 2prime-hydroxyisoflavanones (rxn43448)
Beta-Allophycocyanins-PCB84 (cpd36131): formula C36H42N5O7R2S, charge -1; SMILES *[NH2+][C@@H](CSC(C)C1C(Cc2[nH]c(/C=c3\[nH]c(=CC4=NC(=O)C(CC)=C4C)c(C)c3CCC(=O)[O-])c(CCC(=O)[O-])c2C)=NC(=O)[C@@H]1C)C(*)=O; synonyms an [allophycocyanin beta-subunit]-Cys84-PCB; an [allophycocyanin beta-subunit]-Cys84-phycocyanobilin; MetaCyc Beta-Allophycocyanins-PCB84; reaction: Beta-Allophycocyanins-PCB84 <=> L-Cysteine-Desulfurases + (2R,3E)-phycocyanobilin (rxn47126)
2-acylphloroglucinol-2-glucosides (cpd36133): formula C13H15O9R, charge 0; SMILES *C(=O)c1c(O)cc(O)cc1O[C@@H]1O[C@H](CO)[C@@H](O)[C@H](O)[C@H]1O; synonyms a 2-acylphloroglucinol 1-O-beta-D-glucoside; MetaCyc 2-acylphloroglucinol-1-glucosides, 2-acylphloroglucinol-2-glucosides; ChEBI 141060; reaction: UDP-glucose + CPD-19786 <=> UDP + H+ + 2-acylphloroglucinol-2-glucosides (rxn40924)
Cyclic-3-5-Nucleoside-Monophosphates (cpd36134): formula C5H6O5PR2, charge -1; SMILES *[C@@H]1[C@@H]2OP(=O)([O-])OC[C@H]2O[C@H]1*; synonyms a nucleoside cyclic 3',5'-monophosphate; MetaCyc Cyclic-3-5-Nucleoside-Monophosphates; reaction: H2O + Cyclic-3-5-Nucleoside-Monophosphates <=> H+ + Nucleoside-Monophosphates (rxn47479)
mcm5s2U-34-tRNA (cpd36136): formula C12H14N2O13P2R2S, charge -2; SMILES *OP(=O)([O-])OC[C@H]1O[C@@H](n2cc(CC(=O)OC)c(=O)[nH]c2=S)[C@H](O)[C@@H]1OP(=O)([O-])O*; synonyms a 5-(2-methoxy-2-oxoethyl)2-thiouridine34 in tRNA; a 5-methoxycarbonylmethyl-2-thiouridine34 in tRNA; a tRNA containing 5-(2-methoxy-2-oxoethyl)2-thiouridine34; an mcm5s2U34 in tRNA; MetaCyc mcm5s2U-34-tRNA; reaction: H2O + ATP + 5-2-me-oxy-2-oxo-et-ur-34-tRNA + Thiocarboxyadenylated-ThiS-Proteins <=> PPi + AMP + H+ + Thi-S + mcm5s2U-34-tRNA (rxn47976)
GlcA-GalNAc-GlcA-Gal-Gal-Xyl-Proteins (cpd36139): formula C40H61N2O33R2, charge -1; SMILES *[NH2+][C@@H](CO[C@@H]1OC[C@@H](O[C@@H]2O[C@H](CO)[C@H](O)[C@H](O[C@@H]3O[C@H](CO)[C@H](O)[C@H](O[C@@H]4O[C@H](C(=O)[O-])[C@@H](O[C@@H]5O[C@H](CO)[C@H](O)[C@H](O[C@@H]6O[C@H](C(=O)[O-])[C@@H](O)[C@H](O)[C@H]6O)[C@H]5NC(C)=O)[C@H](O)[C@H]4O)[C@H]3O)[C@H]2O)[C@H](O)[C@H]1O)C(*)=O; synonyms D-glucuronosyl-(1->3)-beta-N-acetyl-D-galactosaminyl-(1->4)-beta-D-glucuronosyl-(1->3)-beta-D-galactosyl-(1->3)-beta-D-galactosyl-(1->4)-beta-D-xylosyl-[core protein]; a 3-O-[beta-D-GlcA-(1->3)-beta-D-GalNAc-(1->4)-beta-D-GlcA-(1->3)-beta-D-Gal-(1->3)-beta-D-Gal-(1->4)-beta-D-Xyl]-L-seryl-[protein]; MetaCyc GlcA-GalNAc-GlcA-Gal-Gal-Xyl-Proteins; reaction: UDP-GalNAc + GlcA-GalNAc-GlcA-Gal-Gal-Xyl-Proteins <=> UDP + H+ + GalNAc-GlcA-GalNAc-GlcA-Gal-Gal-Xyl-Pr (rxn42167)
N-terminal-domain-of-procollagen (cpd36141): synonyms an N-terminal domain of procollagen; MetaCyc N-terminal-domain-of-procollagen; reaction: H2O + Procollagens <=> cleaved-procollagen + N-terminal-domain-of-procollagen (rxn46048)
Cypemycin-N-terminal-dimethylalanine (cpd36142): formula C5H11NOR, charge 1; SMILES *C(=O)[C@H](C)[NH+](C)C; synonyms N,N-dimethyl-L-alanyl group; an N-terminal N,N-dimethyl-L-alanine-[cypemycin]; MetaCyc Cypemycin-N-terminal-dimethylalanine; ChEBI 77037; reaction: 2 S-Adenosyl-L-methionine + Cypemycin-N-terminal-L-alanine <=> 2 S-Adenosyl-homocysteine + 2 H+ + Cypemycin-N-terminal-dimethylalanine (rxn45016)
N-terminal-L-Serine-Histone-H2A (cpd36144): formula C3H7NO2R, charge 1; SMILES *C(=O)[C@@H]([NH3+])CO; synonyms (2S)-2-ammonio-3-hydroxypropanoyl; (2S)-2-azaniumyl-3-hydroxypropanoyl; L-seryl(1+); L-seryl(1+) group; N-terminal L-serine residue; an N-terminal-L-seryl-[histone H2A]; MetaCyc N-terminal-L-Serine-Histone-H2A; ChEBI 64738; reaction: Acetyl-CoA + N-terminal-L-Serine-Histone-H2A <=> CoA + H+ + N-terminal-N-Ac-L-Serine-Histone-2A (rxn46198)
Exoaminopeptidase-Substrates (cpd36149): formula C4H6N2O3R3, charge 1; SMILES *OC(=O)[C@H](*)NC(=O)[C@H](*)[NH3+]; synonyms an exoaminopeptidase substrate; MetaCyc Exoaminopeptidase-Substrates; reaction: H2O + Exoaminopeptidase-Substrates <=> H+ + Amino-Acids-20 + Peptides-holder (rxn43614)